OsGRP3 Enhances Drought Resistance by Altering Phenylpropanoid Biosynthesis Pathway in Rice (Oryza sativa L.)
OsGRP3 Enhances Drought Resistance by Altering Phenylpropanoid Biosynthesis Pathway in Rice (Oryza sativa L.). Wuwu Xu, et al. Int J Mol Sci. 2022 Jul;23(13):7045. PMC9266740, F6

Differentially expressed genes in phenylpropane biosynthesis pathway including lignin biosynthesis and flavonoid biosynthesis. DEGs under normal conditions are shown in black. DEGs under PEG6000 treatment are shown in blue. DEGs under both conditions are shown in red. The three initial steps of phenylpropane metabolic pathway were catalyzed by phenylalanine ammonia lyase (PAL), cinnamate 4−hydroxylase (C4H) and 4−coumarate−CoA ligase (4CL). The flavonoid biosynthesis was catalyzed by chalcone synthase (CHS), chalcone isomerase (CHI), flavanone 3−hydroxylase (F3H), flavonoid 3′−hydroxylase (F′3H), flavone synthase II (CYP93G1), dihydroflavonol 4−reductase (DFR), anthocyanidin synthase (ANS/LDOX) and anthocyanidin reductase (ANR). The lignin biosynthesis was catalyzed by shikimate O−hydroxycinnamoyltransferase (HCT), 5−O−(4−coumaroyl)−D−quinate 3′−monooxygenase (C3′H), cinnamoyl−CoA reductase (CCR), cinnamyl alcohol dehydrogenase (CAD) and peroxidase (POD).
